A KEGG ortholog group

## Reactions catalysed
S,S-Dimethyl-beta-propiothetin + ATP + CoA <=> Dimethyl sulfide + Propenoyl-CoA + ADP + Orthophosphate (R13453)

## Pathways
Sulfur metabolism (map00920)
Metabolic pathways (map01100)
Microbial metabolism in diverse environments (map01120)
Sulfur cycle (map01320)

## Modules
Dimethylsulfoniopropionate (DMSP) degradation, cleavage pathway, DMSP => propionyl-CoA (M00993)

The ortholog described above: DMSP lyase
KEGG ortholog K28072
Symbol: dddX

## Cross-references
COG: COG1042

## References
Li CY et al. A novel ATP dependent dimethylsulfoniopropionate lyase in bacteria that releases dimethyl sulfide and acryloyl-CoA. Elife 10:64045 (2021) doi:10.7554/eLife.64045
